decamethrin (part 1 of 5)
Rattus norvegicus, Comparative Toxicogenomics Database, MeSH C017180

Decamethrin results in increased expression of mRNA:
- B3galnt1, Bcat1, Camk1g, Crh, Cryab, Ets2, Fkbp5, Flnb, Gna14, Gpatch4, Gpd1, Hspb1, Hyou1, Klhl32, Lpin2, Lrg1, Max, Med19, Mex3b, Mfsd2a, Mt2, Nedd4l, Pde10a, Pdlim7, Polr2c, Pptc7, Ret, St6galnac5, Stfa2l2, Timp3, Usp54, Vdac1, Xdh, Zcchc8 (PMID 19017407)
- Ager, Hmgb1, Il1b, Il6, Myd88, Rela, Tlr4 (PMID 39971138)
- Cyp1a1, Cyp1a2, Cyp2b1, Cyp2b2, Cyp2e1 (PMID 16494911)
- Gclc, Hmox1 (PMID 17540521)
- Gclm, Nfe2l2 (PMID 16758951)
- Gstp1, Hspa4 (PMID 22889898)
- Ptgs2, Tp53 (PMID 25439240)
- Bdnf (PMID 12760793)
- Fos (PMID 16166269)
- Nos2 (PMID 33385678)

Decamethrin results in increased expression of protein:
- Ager, Alpl, Ggt1, Got1, Hmgb1, Rela, Tlr4 (PMID 39971138)
- Cyp1a1, Cyp1a2, Cyp2b1, Cyp2b2, Cyp2e1 (PMID 16859670)
- Bax, Bcl2, Tp53 (PMID 10771154)
- Casp12, Ddit3, Hspa5 (PMID 25359175)
- Gclc, Hmox1, Nfe2l2 (PMID 17540521)
- Il1b, Il6, Tnf (PMID 31454128)
- Becn1, Sqstm1 (PMID 26588882)
- Bdnf (PMID 12760793)
- Gpt (PMID 28595958)
- Ptgs2 (PMID 26013673)
- Shc1 (PMID 28987327)

Decamethrin results in decreased expression of mRNA:
- Chmp1b, Ddc, Hhip, Klf10, Klf4, Opalin, Pld1, Popdc1, Slc39a8, Slit2 (PMID 19017407)
- Drd1 (PMID 30850843)
- Gclm (PMID 16737586)
- Odc1 (PMID 15519604)
- Star (PMID 22889898)
- Th (PMID 15461254)

Decamethrin results in increased activity of protein:
- Cyp1a1, Cyp2b1, Cyp2e1 (PMID 16494911)
- Cat, Gsr (PMID 30884102)
- Esr1 (PMID 20410157)
- Gpt (PMID 28987327)
- Nfe2l2 (PMID 17540521)
- Nr1i2 (PMID 19249324)
- Parp1 (PMID 22889898)

Decamethrin results in decreased activity of protein:
- Gsr, GST, Hmox1 (PMID 39971138)
- Ache, Sod1 (PMID 33385678)
- Adcy1 (PMID 2957417)
- Cacna1b (PMID 18383452)
- Cat (PMID 28595958)
- Th (PMID 16673815)

Decamethrin results in decreased expression of protein:
- Fshb, Lhb (PMID 22889898)
- Hmox1, Nfe2l2 (PMID 31454128)
- Bcl2 (PMID 10771154)
- Nos3 (PMID 25299849)
- Th (PMID 16229977)

Decamethrin affects the activity of protein:
- Abat (PMID 15189238)
- Scn10a (PMID 19766671)
- Scn8a (PMID 26708501)

Decamethrin results in increased phosphorylation of protein:
- Mapk1, Mapk3 (PMID 16166269)
- Ar (PMID 25299849)

Decamethrin results in increased expression of:
- Hmox1, Nfe2l2 (PMID 21398409)
- Bdnf (PMID 28943602)

Decamethrin results in increased cleavage of protein:
- Casp3, Casp9 (PMID 26588882)

Decamethrin analog results in increased expression of mRNA:
- Bdnf (PMID 22429507)

Decamethrin results in increased expression of exon:
- Bdnf (PMID 22079160)

Decamethrin results in decreased activity of protein mutant form:
- Cacna1b (PMID 18383452)

Decamethrin results in increased expression of mRNA alternative form:
- Camk1g (PMID 20143453)

Decamethrin binds to protein:
- Esr1 (PMID 12396874)

Decamethrin affects the expression of mRNA:
- Gclc (PMID 16758951)

Decamethrin results in decreased nitrosation of protein:
- Mapk8 (PMID 25299849)

Decamethrin affects the localization of protein:
- Nfe2l2 (PMID 17540521)

Interactions in context:
- [cypermethrin co-treated with decamethrin co-treated with fenvalerate co-treated with cyhalothrin co-treated with Allethrins] results in decreased expression of A2M protein (PMID 34896426)
- [cypermethrin co-treated with decamethrin co-treated with fenvalerate co-treated with cyhalothrin co-treated with Allethrins] results in decreased expression of ABCB6 protein (PMID 34896426)
- [cypermethrin co-treated with decamethrin co-treated with fenvalerate co-treated with cyhalothrin co-treated with Allethrins] results in decreased expression of ABCG5 protein (PMID 34896426)
- cinnamon oil, bark inhibits the reaction [decamethrin results in decreased activity of ACHE protein] (PMID 33385678)
- [cypermethrin co-treated with decamethrin co-treated with fenvalerate co-treated with cyhalothrin co-treated with Allethrins] results in decreased expression of ACKR3 protein (PMID 34896426)
- [cypermethrin co-treated with decamethrin co-treated with fenvalerate co-treated with cyhalothrin co-treated with Allethrins] results in decreased expression of ACSBG2 protein (PMID 34896426)
- [cypermethrin co-treated with decamethrin co-treated with fenvalerate co-treated with cyhalothrin co-treated with Allethrins] results in decreased expression of ACTN1 protein (PMID 34896426)
- [cypermethrin co-treated with decamethrin co-treated with fenvalerate co-treated with cyhalothrin co-treated with Allethrins] results in increased expression of ADAMTS7 protein (PMID 34896426)
- [cypermethrin co-treated with decamethrin co-treated with fenvalerate co-treated with cyhalothrin co-treated with Allethrins] results in decreased expression of ADCY2 protein (PMID 34896426)
- [cypermethrin co-treated with decamethrin co-treated with fenvalerate co-treated with cyhalothrin co-treated with Allethrins] results in decreased expression of ADD1 protein (PMID 34896426)
- [cypermethrin co-treated with decamethrin co-treated with fenvalerate co-treated with cyhalothrin co-treated with Allethrins] results in decreased expression of AEBP1 protein (PMID 34896426)
- afzelechin inhibits the reaction [decamethrin results in increased expression of AGER mRNA] (PMID 39971138)
- afzelechin inhibits the reaction [decamethrin results in increased expression of AGER protein] (PMID 39971138)
- [cypermethrin co-treated with decamethrin co-treated with fenvalerate co-treated with cyhalothrin co-treated with Allethrins] results in decreased expression of ALOX15 protein (PMID 34896426)
- afzelechin inhibits the reaction [decamethrin results in increased expression of ALPL protein] (PMID 39971138)
- [cypermethrin co-treated with decamethrin co-treated with fenvalerate co-treated with cyhalothrin co-treated with Allethrins] affects the expression of AMH mRNA (PMID 34896426)
- [fenvalerate co-treated with Allethrins co-treated with cypermethrin co-treated with decamethrin co-treated with cyhalothrin] results in decreased expression of AMH mRNA (PMID 36053783)
- [cypermethrin co-treated with decamethrin co-treated with fenvalerate co-treated with cyhalothrin co-treated with Allethrins] results in decreased expression of ANKH protein (PMID 34896426)
- [cypermethrin co-treated with decamethrin co-treated with fenvalerate co-treated with cyhalothrin co-treated with Allethrins] results in decreased expression of ANXA6 protein (PMID 34896426)
- [Allethrins co-treated with cyhalothrin co-treated with cypermethrin co-treated with decamethrin co-treated with fenvalerate] results in decreased expression of AR mRNA (PMID 33051911)
- [cypermethrin co-treated with decamethrin co-treated with fenvalerate co-treated with cyhalothrin co-treated with Allethrins] results in decreased expression of AR mRNA (PMID 34896426)
- [cypermethrin co-treated with decamethrin co-treated with fenvalerate co-treated with cyhalothrin co-treated with Allethrins] results in increased expression of AR mRNA (PMID 33396045)
- decamethrin inhibits the reaction [Metribolone results in increased expression of AR mRNA] (PMID 15519604)
- quercetagetin inhibits the reaction [decamethrin results in increased phosphorylation of AR protein] (PMID 25299849)
- [cypermethrin co-treated with decamethrin co-treated with fenvalerate co-treated with cyhalothrin co-treated with Allethrins] results in decreased expression of ARMC5 protein (PMID 34896426)
- [cypermethrin co-treated with decamethrin co-treated with fenvalerate co-treated with cyhalothrin co-treated with Allethrins] affects the expression of ARPC1B protein (PMID 34896426)
- [cypermethrin co-treated with decamethrin co-treated with fenvalerate co-treated with cyhalothrin co-treated with Allethrins] results in decreased expression of ATN1 protein (PMID 34896426)
- [cypermethrin co-treated with decamethrin co-treated with fenvalerate co-treated with cyhalothrin co-treated with Allethrins] results in decreased expression of ATP2A1 protein (PMID 34896426)
- [cypermethrin co-treated with decamethrin co-treated with fenvalerate co-treated with cyhalothrin co-treated with Allethrins] results in decreased expression of AVIL protein (PMID 34896426)
- afzelechin inhibits the reaction [decamethrin results in increased expression of BAX protein] (PMID 39971138)
- [cypermethrin co-treated with decamethrin co-treated with fenvalerate co-treated with cyhalothrin co-treated with Allethrins] results in decreased expression of BAX mRNA (PMID 34896426)
- [cypermethrin co-treated with decamethrin co-treated with fenvalerate co-treated with cyhalothrin co-treated with Allethrins] results in increased expression of BAX mRNA (PMID 33396045)
- [fenvalerate co-treated with Allethrins co-treated with cypermethrin co-treated with decamethrin co-treated with cyhalothrin] results in decreased expression of BAX mRNA (PMID 36053783)
- [cypermethrin co-treated with decamethrin co-treated with fenvalerate co-treated with cyhalothrin co-treated with Allethrins] results in decreased expression of BCAN protein (PMID 34896426)
- afzelechin inhibits the reaction [decamethrin results in decreased expression of BCL2 protein] (PMID 39971138)
- [cypermethrin co-treated with decamethrin co-treated with fenvalerate co-treated with cyhalothrin co-treated with Allethrins] results in increased expression of BCL2 mRNA (PMID 33396045, 34896426)
- [fenvalerate co-treated with Allethrins co-treated with cypermethrin co-treated with decamethrin co-treated with cyhalothrin] results in increased expression of BCL2 mRNA (PMID 36053783)
- Melatonin inhibits the reaction [decamethrin results in decreased expression of BCL2 protein] (PMID 18724894)
- oleuropein inhibits the reaction [decamethrin results in decreased expression of BCL2 protein] (PMID 28595958)
- Plant Extracts inhibits the reaction [decamethrin results in decreased expression of BCL2 protein] (PMID 28595958)
- 1,2-bis(2-aminophenoxy)ethane N,N,N',N'-tetraacetic acid acetoxymethyl ester inhibits the reaction [decamethrin results in increased expression of BDNF exon] (PMID 22079160)
- 1,2-bis(2-aminophenoxy)ethane N,N,N',N'-tetraacetic acid acetoxymethyl ester inhibits the reaction [decamethrin results in increased expression of BDNF mRNA] (PMID 22079160)
- 3-Pyridinecarboxylic acid, 1,4-dihydro-2,6-dimethyl-5-nitro-4-(2-(trifluoromethyl)phenyl)-, Methyl ester promotes the reaction [decamethrin results in increased expression of BDNF exon] (PMID 22079160)
- 3-Pyridinecarboxylic acid, 1,4-dihydro-2,6-dimethyl-5-nitro-4-(2-(trifluoromethyl)phenyl)-, Methyl ester promotes the reaction [decamethrin results in increased expression of BDNF mRNA] (PMID 22079160)
- gamma-Aminobutyric Acid inhibits the reaction [decamethrin results in increased expression of BDNF exon] (PMID 22079160)
- Muscimol inhibits the reaction [decamethrin results in increased expression of BDNF exon] (PMID 22079160)
- Nicardipine inhibits the reaction [decamethrin results in increased expression of BDNF mRNA] (PMID 16166269, 22079160)
- Tacrolimus inhibits the reaction [decamethrin results in increased expression of BDNF exon] (PMID 22079160)
- Tacrolimus promotes the reaction [U 0126 inhibits the reaction [decamethrin results in increased expression of BDNF exon]] (PMID 22079160)
- Tetrodotoxin inhibits the reaction [decamethrin results in increased expression of BDNF mRNA] (PMID 16166269)
- U 0126 inhibits the reaction [decamethrin results in increased expression of BDNF exon] (PMID 22079160)
- U 0126 inhibits the reaction [decamethrin results in increased expression of BDNF mRNA] (PMID 16166269)
- U 0126 promotes the reaction [Tacrolimus inhibits the reaction [decamethrin results in increased expression of BDNF exon]] (PMID 22079160)
- Acetylcysteine inhibits the reaction [decamethrin results in increased expression of BECN1 protein] (PMID 26588882)
- pyrazolanthrone inhibits the reaction [decamethrin results in increased expression of BECN1 protein] (PMID 26588882)
- SB 203580 inhibits the reaction [decamethrin results in increased expression of BECN1 protein] (PMID 26588882)
- U 0126 inhibits the reaction [decamethrin results in increased expression of BECN1 protein] (PMID 26588882)
- [cypermethrin co-treated with decamethrin co-treated with fenvalerate co-treated with cyhalothrin co-treated with Allethrins] results in decreased expression of BRCA1 protein (PMID 34896426)
- [Allethrins co-treated with cyhalothrin co-treated with cypermethrin co-treated with decamethrin co-treated with fenvalerate] results in decreased expression of BRDT mRNA (PMID 33051911)
- [cypermethrin co-treated with decamethrin co-treated with fenvalerate co-treated with cyhalothrin co-treated with Allethrins] affects the expression of BRDT mRNA (PMID 34896426)
- [cypermethrin co-treated with decamethrin co-treated with fenvalerate co-treated with cyhalothrin co-treated with Allethrins] results in decreased expression of BRDT mRNA (PMID 33396045)
- [cypermethrin co-treated with decamethrin co-treated with fenvalerate co-treated with cyhalothrin co-treated with Allethrins] results in decreased expression of BRDT protein (PMID 34896426)
- [cypermethrin co-treated with decamethrin co-treated with fenvalerate co-treated with cyhalothrin co-treated with Allethrins] results in decreased expression of BRINP3 protein (PMID 34896426)
- decamethrin inhibits the reaction [CACNA1B protein results in increased transport of Calcium] (PMID 18383452)
- decamethrin promotes the reaction [CACNA1B gene mutant form results in increased transport of Calcium] (PMID 18383452)
- [cypermethrin co-treated with decamethrin co-treated with fenvalerate co-treated with cyhalothrin co-treated with Allethrins] results in decreased expression of CACNA1C protein (PMID 34896426)
- [cypermethrin co-treated with decamethrin co-treated with fenvalerate co-treated with cyhalothrin co-treated with Allethrins] results in decreased expression of CACNA1S protein (PMID 34896426)
- [cypermethrin co-treated with decamethrin co-treated with fenvalerate co-treated with cyhalothrin co-treated with Allethrins] results in decreased expression of CACNA2D1 protein (PMID 34896426)
- decamethrin inhibits the reaction [NGF protein results in increased expression of CAMK2B mRNA] (PMID 28385489)
- [cypermethrin co-treated with decamethrin co-treated with fenvalerate co-treated with cyhalothrin co-treated with Allethrins] affects the expression of CAMKK1 protein (PMID 34896426)
- [cypermethrin co-treated with decamethrin co-treated with fenvalerate co-treated with cyhalothrin co-treated with Allethrins] results in increased expression of CAMSAP1 protein (PMID 34896426)
- [cypermethrin co-treated with decamethrin co-treated with fenvalerate co-treated with cyhalothrin co-treated with Allethrins] results in decreased expression of CARMIL3 protein (PMID 34896426)
- Acetylcysteine inhibits the reaction [decamethrin results in increased cleavage of CASP3 protein] (PMID 26588882)
- afzelechin inhibits the reaction [decamethrin results in increased expression of and results in increased activity of CASP3 protein] (PMID 39971138)
- [cypermethrin co-treated with decamethrin co-treated with fenvalerate co-treated with cyhalothrin co-treated with Allethrins] affects the expression of CASP3 mRNA (PMID 34896426)
- decamethrin results in increased cleavage of and results in increased activity of CASP3 protein (PMID 25359175)
- decamethrin results in increased expression of and results in increased activity of CASP3 protein (PMID 39971138)
- pyrazolanthrone inhibits the reaction [decamethrin results in increased cleavage of CASP3 protein] (PMID 26588882)
- SB 203580 inhibits the reaction [decamethrin results in increased cleavage of CASP3 protein] (PMID 26588882)
- Sirolimus inhibits the reaction [decamethrin results in increased cleavage of CASP3 protein] (PMID 26588882)
- Sirolimus promotes the reaction [decamethrin results in increased cleavage of CASP3 protein] (PMID 26588882)
- U 0126 inhibits the reaction [decamethrin results in increased cleavage of CASP3 protein] (PMID 26588882)
- afzelechin inhibits the reaction [decamethrin results in increased expression of and results in increased activity of CASP9 protein] (PMID 39971138)
- [cypermethrin co-treated with decamethrin co-treated with fenvalerate co-treated with cyhalothrin co-treated with Allethrins] affects the expression of CASP9 mRNA (PMID 34896426)
- [cypermethrin co-treated with decamethrin co-treated with fenvalerate co-treated with cyhalothrin co-treated with Allethrins] results in decreased expression of CASP9 mRNA (PMID 33396045)
- decamethrin results in increased expression of and results in increased activity of CASP9 protein (PMID 39971138)
- [fenvalerate co-treated with Allethrins co-treated with cypermethrin co-treated with decamethrin co-treated with cyhalothrin] results in increased expression of CASP9 mRNA (PMID 36053783)
- [cypermethrin co-treated with decamethrin co-treated with fenvalerate co-treated with cyhalothrin co-treated with Allethrins] affects the activity of CAT protein (PMID 33396045)
- [cypermethrin co-treated with decamethrin co-treated with fenvalerate co-treated with cyhalothrin co-treated with Allethrins] results in increased activity of CAT protein (PMID 35678313)
- oleuropein inhibits the reaction [decamethrin results in decreased activity of CAT protein] (PMID 28595958)
- Plant Extracts inhibits the reaction [decamethrin results in decreased activity of CAT protein] (PMID 28595958)
- [rebemide co-treated with decamethrin] results in increased activity of CAT protein (PMID 30884102)
- [cypermethrin co-treated with decamethrin co-treated with fenvalerate co-treated with cyhalothrin co-treated with Allethrins] results in decreased expression of CC2D1A protein (PMID 34896426)
- [cypermethrin co-treated with decamethrin co-treated with fenvalerate co-treated with cyhalothrin co-treated with Allethrins] results in decreased expression of CCN1 protein (PMID 34896426)
- [Allethrins co-treated with cyhalothrin co-treated with cypermethrin co-treated with decamethrin co-treated with fenvalerate] results in decreased expression of CD9 mRNA (PMID 33051911)
- [cypermethrin co-treated with decamethrin co-treated with fenvalerate co-treated with cyhalothrin co-treated with Allethrins] affects the expression of CD9 mRNA (PMID 34896426)
- [cypermethrin co-treated with decamethrin co-treated with fenvalerate co-treated with cyhalothrin co-treated with Allethrins] results in increased expression of CD9 mRNA (PMID 33396045)
- [cypermethrin co-treated with decamethrin co-treated with fenvalerate co-treated with cyhalothrin co-treated with Allethrins] results in decreased expression of CDH22 protein (PMID 34896426)
- [cypermethrin co-treated with decamethrin co-treated with fenvalerate co-treated with cyhalothrin co-treated with Allethrins] results in decreased expression of CDK5RAP2 protein (PMID 34896426)
- [cypermethrin co-treated with decamethrin co-treated with fenvalerate co-treated with cyhalothrin co-treated with Allethrins] results in decreased expression of CFTR protein (PMID 34896426)
- [Allethrins co-treated with cyhalothrin co-treated with cypermethrin co-treated with decamethrin co-treated with fenvalerate] results in decreased expression of CIITA mRNA (PMID 33051911)
- [cypermethrin co-treated with decamethrin co-treated with fenvalerate co-treated with cyhalothrin co-treated with Allethrins] results in decreased expression of CIITA mRNA (PMID 34896426)
- [cypermethrin co-treated with decamethrin co-treated with fenvalerate co-treated with cyhalothrin co-treated with Allethrins] results in increased expression of CIITA mRNA (PMID 33396045)
- [fenvalerate co-treated with Allethrins co-treated with cypermethrin co-treated with decamethrin co-treated with cyhalothrin] results in decreased expression of CIITA mRNA (PMID 36053783)
- [Allethrins co-treated with cyhalothrin co-treated with cypermethrin co-treated with decamethrin co-treated with fenvalerate] results in decreased expression of CLU mRNA (PMID 33051911)
- [cypermethrin co-treated with decamethrin co-treated with fenvalerate co-treated with cyhalothrin co-treated with Allethrins] results in decreased expression of CNTN3 protein (PMID 34896426)
- [cypermethrin co-treated with decamethrin co-treated with fenvalerate co-treated with cyhalothrin co-treated with Allethrins] results in decreased expression of COL27A1 protein (PMID 34896426)
- [cypermethrin co-treated with decamethrin co-treated with fenvalerate co-treated with cyhalothrin co-treated with Allethrins] results in decreased expression of COLEC12 protein (PMID 34896426)
- [cypermethrin co-treated with decamethrin co-treated with fenvalerate co-treated with cyhalothrin co-treated with Allethrins] results in decreased expression of COPS2 protein (PMID 34896426)
- [Allethrins co-treated with cyhalothrin co-treated with cypermethrin co-treated with decamethrin co-treated with fenvalerate] results in decreased expression of CREB1 mRNA (PMID 33051911)
- [cypermethrin co-treated with decamethrin co-treated with fenvalerate co-treated with cyhalothrin co-treated with Allethrins] affects the expression of CREB1 mRNA (PMID 33396045, 34896426)
- [Allethrins co-treated with cyhalothrin co-treated with cypermethrin co-treated with decamethrin co-treated with fenvalerate] affects the expression of CREBBP mRNA (PMID 33051911)
- [cypermethrin co-treated with decamethrin co-treated with fenvalerate co-treated with cyhalothrin co-treated with Allethrins] results in decreased expression of CREBBP mRNA (PMID 33396045, 34896426)
- [cypermethrin co-treated with decamethrin co-treated with fenvalerate co-treated with cyhalothrin co-treated with Allethrins] affects the expression of CREM mRNA (PMID 34896426)
- [cypermethrin co-treated with decamethrin co-treated with fenvalerate co-treated with cyhalothrin co-treated with Allethrins] results in decreased expression of CREM mRNA (PMID 33396045)
- [fenvalerate co-treated with Allethrins co-treated with cypermethrin co-treated with decamethrin co-treated with cyhalothrin] results in decreased expression of CREM mRNA (PMID 36053783)
- [cypermethrin co-treated with decamethrin co-treated with fenvalerate co-treated with cyhalothrin co-treated with Allethrins] affects the expression of CYBB mRNA (PMID 33396045)
- [Allethrins co-treated with cyhalothrin co-treated with cypermethrin co-treated with decamethrin co-treated with fenvalerate] results in increased expression of CYP11A1 mRNA (PMID 33051911)
- [cypermethrin co-treated with decamethrin co-treated with fenvalerate co-treated with cyhalothrin co-treated with Allethrins] results in increased expression of CYP11A1 mRNA (PMID 33396045, 34896426)
- [fenvalerate co-treated with Allethrins co-treated with cypermethrin co-treated with decamethrin co-treated with cyhalothrin] results in increased expression of CYP11A1 mRNA (PMID 36053783)
- [Allethrins co-treated with cyhalothrin co-treated with cypermethrin co-treated with decamethrin co-treated with fenvalerate] affects the expression of CYP17A1 mRNA (PMID 33051911)
- [cypermethrin co-treated with decamethrin co-treated with fenvalerate co-treated with cyhalothrin co-treated with Allethrins] affects the expression of CYP17A1 mRNA (PMID 34896426)
- [cypermethrin co-treated with decamethrin co-treated with fenvalerate co-treated with cyhalothrin co-treated with Allethrins] results in decreased expression of CYP17A1 mRNA (PMID 33396045)
- [cypermethrin co-treated with decamethrin co-treated with fenvalerate co-treated with cyhalothrin co-treated with Allethrins] results in decreased expression of CYP17A1 protein (PMID 34896426)
- [fenvalerate co-treated with Allethrins co-treated with cypermethrin co-treated with decamethrin co-treated with cyhalothrin] results in increased expression of CYP17A1 mRNA (PMID 36053783)
- [Allethrins co-treated with cyhalothrin co-treated with cypermethrin co-treated with decamethrin co-treated with fenvalerate] affects the expression of CYP19A1 mRNA (PMID 33051911)
- [cypermethrin co-treated with decamethrin co-treated with fenvalerate co-treated with cyhalothrin co-treated with Allethrins] affects the expression of CYP19A1 mRNA (PMID 33396045)
- cinnamon oil, bark inhibits the reaction [decamethrin results in increased expression of CYP1A1 mRNA] (PMID 33385678)
- Vitamin E inhibits the reaction [decamethrin results in increased expression of CYP2E1 mRNA] (PMID 25439240)
- [cypermethrin co-treated with decamethrin co-treated with fenvalerate co-treated with cyhalothrin co-treated with Allethrins] results in decreased expression of CYP4F4 protein (PMID 34896426)
- [Allethrins co-treated with cyhalothrin co-treated with cypermethrin co-treated with decamethrin co-treated with fenvalerate] results in decreased expression of DAZAP1 mRNA (PMID 33051911)
- [cypermethrin co-treated with decamethrin co-treated with fenvalerate co-treated with cyhalothrin co-treated with Allethrins] affects the expression of DAZAP1 mRNA (PMID 34896426)
- [cypermethrin co-treated with decamethrin co-treated with fenvalerate co-treated with cyhalothrin co-treated with Allethrins] results in decreased expression of DAZAP1 mRNA (PMID 33396045)
- [cypermethrin co-treated with decamethrin co-treated with fenvalerate co-treated with cyhalothrin co-treated with Allethrins] results in decreased expression of DDR1 protein (PMID 34896426)
- [Allethrins co-treated with cyhalothrin co-treated with cypermethrin co-treated with decamethrin co-treated with fenvalerate] results in decreased expression of DDX25 mRNA (PMID 33051911)
- [cypermethrin co-treated with decamethrin co-treated with fenvalerate co-treated with cyhalothrin co-treated with Allethrins] affects the expression of DDX25 mRNA (PMID 34896426)
- [cypermethrin co-treated with decamethrin co-treated with fenvalerate co-treated with cyhalothrin co-treated with Allethrins] results in decreased expression of DDX25 mRNA (PMID 33396045)
- [Allethrins co-treated with cyhalothrin co-treated with cypermethrin co-treated with decamethrin co-treated with fenvalerate] results in decreased expression of DDX3Y mRNA (PMID 33051911)
- [cypermethrin co-treated with decamethrin co-treated with fenvalerate co-treated with cyhalothrin co-treated with Allethrins] results in decreased expression of DDX3Y mRNA (PMID 33396045, 34896426)
- [cypermethrin co-treated with decamethrin co-treated with fenvalerate co-treated with cyhalothrin co-treated with Allethrins] results in decreased expression of DDX46 protein (PMID 34896426)
- [cypermethrin co-treated with decamethrin co-treated with fenvalerate co-treated with cyhalothrin co-treated with Allethrins] results in decreased expression of DHX30 protein (PMID 34896426)
- [cypermethrin co-treated with decamethrin co-treated with fenvalerate co-treated with cyhalothrin co-treated with Allethrins] results in decreased expression of DLG2 protein (PMID 34896426)
- [cypermethrin co-treated with decamethrin co-treated with fenvalerate co-treated with cyhalothrin co-treated with Allethrins] results in decreased expression of DLST protein (PMID 34896426)
- [Allethrins co-treated with cyhalothrin co-treated with cypermethrin co-treated with decamethrin co-treated with fenvalerate] affects the expression of DNMT1 mRNA (PMID 33051911)
- [Allethrins co-treated with cyhalothrin co-treated with cypermethrin co-treated with decamethrin co-treated with fenvalerate] results in decreased expression of DNMT3A mRNA (PMID 33051911)
- [cypermethrin co-treated with decamethrin co-treated with fenvalerate co-treated with cyhalothrin co-treated with Allethrins] results in decreased expression of DNMT3A mRNA (PMID 33396045)
